Biotin biosynthesis in Persephonella marina (strain DSM 14350 / EX-H1)

Class: Cofactor biosynthesis

Sub-pathway: biotin from 7,8-diaminononanoate
Step 2 of 2: Biotin synthase, gene bioB (PERMA_1355), UniProt C0QR28, EC 2.8.1.6
  (4R,5S)-dethiobiotin + (sulfur carrier)-SH + 2 reduced [2Fe-2S]-[ferredoxin] + 2 S-adenosyl-L-methionine = (sulfur carrier)-H + biotin + 2 5'-deoxyadenosine + 2 L-methionine + 2 oxidized [2Fe-2S]-[ferredoxin] [RHEA:22060]
  Cofactors: [4Fe-4S] cluster, [2Fe-2S] cluster
  Function: Catalyzes the conversion of dethiobiotin (DTB) to biotin by the insertion of a sulfur atom into dethiobiotin via a radical-based mechanism.
  Evidence for the pathway: by sequence model
